iE2348C_1286: Alternate Carbon Metabolism
Organism: Escherichia coli O127:H6 str. E2348/69
164 reactions and 146 genes.

1. Acetyl-CoA:acetoacetyl-CoA transferase (ACACCT), EC 2.8.3.9, 2.8.3.8
   Acetoacetate + Acetyl-CoA -> Acetoacetyl-CoA + Acetate  (cytosol)
   Genes: E2348C_RS12690 and E2348C_RS12695
   Rhea 27809, 27807; KEGG R01359; MetaNetX MNXR95193

2. Alpha-amylase (AAMYL)
   1,4-alpha-D-glucan -> Maltohexaose  (cytosol)
   Genes: E2348C_RS10950
   MetaNetX MNXR95153

3. Amylomaltase (maltohexaose) (AMALT4), EC 2.4.1.25
   Maltose + Maltohexaose -> D-Glucose + Maltoheptaose  (cytosol)
   Genes: E2348C_RS19650
   MetaNetX MNXR95803

4. Xylose isomerase (XYLI2), EC 5.3.1.5
   D-Glucose <-> D-Fructose  (cytosol)
   Genes: E2348C_RS20490
   Rhea 28546, 28547; KEGG R00307; MetaNetX MNXR105254

5. Hexokinase (D-fructose:ATP) (HEX7), EC 2.7.1.1, 2.7.1.4
   ATP + D-Fructose -> ADP + D-Fructose 6-phosphate + H+  (cytosol)
   Genes: E2348C_RS01740
   KEGG R00867; MetaNetX MNXR100614

6. Allulose 6-phosphate epimerase (ALLULPE), EC 5.1.3.-
   Allulose 6-phosphate <-> D-Fructose 6-phosphate  (cytosol)
   Genes: E2348C_RS23755
   KEGG R09031; MetaNetX MNXR95774

7. D-fructose 6-phosphate phosphatase (F6PP)
   D-Fructose 6-phosphate + H2O -> D-Fructose + Phosphate  (cytosol)
   Genes: E2348C_RS04145
   MetaNetX MNXR99077

8. Mannitol-1-phosphate 5-dehydrogenase (M1PD), EC 1.1.1.17
   D-Mannitol 1-phosphate + NAD+ <-> D-Fructose 6-phosphate + H+ + NADH  (cytosol)
   Genes: E2348C_RS20640
   Rhea 19664, 19663; KEGG R02703; MetaNetX MNXR101311

9. Mannose-6-phosphate isomerase (MAN6PI), EC 5.3.1.8
   D-Mannose 6-phosphate <-> D-Fructose 6-phosphate  (cytosol)
   Genes: E2348C_RS09085
   KEGG R01819; MetaNetX MNXR101382

10. Maltodextrin glucosidase (maltoheptaose) (MLTG5), EC 3.2.1.20
   H2O + Maltoheptaose -> D-Glucose + Maltohexaose  (cytosol)
   Genes: E2348C_RS01780
   MetaNetX MNXR101623

11. Maltodextrin phosphorylase (maltohexaose) (MLTP2), EC 2.4.1.1
   Maltohexaose + Phosphate <-> D-Glucose 1-phosphate + Maltopentaose  (cytosol)
   Genes: E2348C_RS19655
   Rhea 29683, 29684; MetaNetX MNXR101633

12. Maltodextrin phosphorylase (maltopentaose) (MLTP1), EC 2.4.1.1
   Maltopentaose + Phosphate <-> D-Glucose 1-phosphate + Maltotetraose  (cytosol)
   Genes: E2348C_RS19655
   Rhea 29650, 29647; MetaNetX MNXR101632

13. Maltodextrin phosphorylase (maltoheptaose) (MLTP3), EC 2.4.1.1
   Maltoheptaose + Phosphate <-> D-Glucose 1-phosphate + Maltohexaose  (cytosol)
   Genes: E2348C_RS19655
   MetaNetX MNXR101634

14. Phosphoglucomutase (PGMT), EC 5.4.2.2, 5.4.2.8, 5.4.2.5
   D-Glucose 1-phosphate <-> D-Glucose 6-phosphate  (cytosol)
   Genes: E2348C_RS15840 or E2348C_RS03075
   KEGG R08639; MetaNetX MNXR102548

15. Alpha,alpha-trehalose-phosphate synthase (UDP-forming) (TRE6PS), EC 2.4.1.15
   D-Glucose 6-phosphate + UDPglucose -> H+ + Alpha,alpha'-Trehalose 6-phosphate + UDP  (cytosol)
   Genes: E2348C_RS10780
   Rhea 18890, 18891; KEGG R00836, R06043; MetaNetX MNXR143415

16. Trehalose-6-phosphate hydrolase (TRE6PH), EC 3.2.1.93, 3.2.1.122
   H2O + Alpha,alpha'-Trehalose 6-phosphate -> D-Glucose 6-phosphate + D-Glucose  (cytosol)
   Genes: E2348C_RS24575
   Rhea 23009, 23010; KEGG R06113, R00837; MetaNetX MNXR104925

17. Trehalose-phosphatase (TRE6PP), EC 3.1.3.12
   H2O + Alpha,alpha'-Trehalose 6-phosphate -> Phosphate + Trehalose  (cytosol)
   Genes: E2348C_RS10785
   Rhea 23420, 23423; KEGG R02778, R06228; MetaNetX MNXR104926

18. Alpha,alpha-trehalase (TREH), EC 3.2.1.28
   H2O + Trehalose -> 2 D-Glucose  (cytosol)
   Genes: E2348C_RS20185
   Rhea 20868, 20869; KEGG R00010, R06103; MetaNetX MNXR95163

19. UDPglucose--hexose-1-phosphate uridylyltransferase (UGLT), EC 2.7.7.12
   Alpha-D-Galactose 1-phosphate + UDPglucose <-> D-Glucose 1-phosphate + UDPgalactose  (cytosol)
   Genes: E2348C_RS03410
   Rhea 13989, 13991; KEGG R00955; MetaNetX MNXR143436

20. UDPglucose 4-epimerase (UDPG4E), EC 5.1.3.2
   UDPglucose <-> UDPgalactose  (cytosol)
   Genes: E2348C_RS03415
   Rhea 22170, 22168; KEGG R00291; MetaNetX MNXR143428

21. Maltodextrin glucosidase (maltohexaose) (MLTG4), EC 3.2.1.20
   H2O + Maltohexaose -> D-Glucose + Maltopentaose  (cytosol)
   Genes: E2348C_RS01780
   MetaNetX MNXR101622

22. Amylomaltase (maltopentaose) (AMALT3), EC 2.4.1.25
   Maltose + Maltopentaose -> D-Glucose + Maltohexaose  (cytosol)
   Genes: E2348C_RS19650
   MetaNetX MNXR95802

23. Maltodextrin glucosidase (maltopentaose) (MLTG3), EC 3.2.1.20, 3.2.1.74
   H2O + Maltopentaose -> D-Glucose + Maltotetraose  (cytosol)
   Genes: E2348C_RS01780
   MetaNetX MNXR101621

24. Amylomaltase (maltotetraose) (AMALT2), EC 2.4.1.25
   Maltose + Maltotetraose -> D-Glucose + Maltopentaose  (cytosol)
   Genes: E2348C_RS19650
   MetaNetX MNXR95801

25. Maltodextrin glucosidase (maltotetraose) (MLTG2)
   H2O + Maltotetraose -> D-Glucose + Maltotriose  (cytosol)
   Genes: E2348C_RS01780
   MetaNetX MNXR101620

26. Amylomaltase (maltotriose) (AMALT1), EC 2.4.1.25
   Maltose + Maltotriose -> D-Glucose + Maltotetraose  (cytosol)
   Genes: E2348C_RS19650
   MetaNetX MNXR95800

27. Maltodextrin glucosidase (maltotriose) (MLTG1), EC 3.2.1.20
   H2O + Maltotriose -> D-Glucose + Maltose  (cytosol)
   Genes: E2348C_RS01780
   MetaNetX MNXR101619

28. Alpha-amylase (periplasm) (AAMYLpp)
   1,4-alpha-D-glucan -> Maltohexaose  (periplasm)
   Genes: E2348C_RS20520
   MetaNetX MNXR95153

29. Arbutin 6-phosphate glucohydrolase (AB6PGH), EC 3.2.1.86
   Arbutin 6-phosphate + H2O -> D-Glucose 6-phosphate + Hydroquinone  (cytosol)
   Genes: E2348C_RS16920
   MetaNetX MNXR95165

30. N-Acetylneuraminate lyase (ACNML), EC 4.1.3.3
   N-Acetylneuraminate -> N-Acetyl-D-mannosamine + Pyruvate  (cytosol)
   Genes: E2348C_RS18755
   Rhea 23297, 23298; KEGG R01811; MetaNetX MNXR95296

31. N-acetyl-D-mannosamine kinase (AMANK), EC 2.7.1.60
   N-Acetyl-D-mannosamine + ATP -> N-Acetyl-D-mannosamine 6-phosphate + ADP + H+  (cytosol)
   Genes: E2348C_RS18740
   Rhea 25253, 25256; KEGG R02705; MetaNetX MNXR95805

32. N-acetylmannosamine 6-phosphate epimerase (AMANAPEr), EC 5.1.3.9
   N-Acetyl-D-mannosamine 6-phosphate <-> N-Acetyl-D-glucosamine 6-phosphate  (cytosol)
   Genes: E2348C_RS18745
   Rhea 25259, 25257; KEGG R02087; MetaNetX MNXR95804

33. N-acetylglucosamine-6-phosphate deacetylase (AGDC), EC 3.5.1.25
   N-Acetyl-D-glucosamine 6-phosphate + H2O -> Acetate + D-Glucosamine 6-phosphate  (cytosol)
   Genes: E2348C_RS02965
   Rhea 22936, 22938; KEGG R02059; MetaNetX MNXR95528

34. Glucosamine-6-phosphate deaminase (G6PDA), EC 3.5.99.6
   D-Glucosamine 6-phosphate + H2O -> D-Fructose 6-phosphate + Ammonium  (cytosol)
   Genes: E2348C_RS02970
   KEGG R00765; MetaNetX MNXR99905

35. 2-dehydro-3-deoxy-6-phosphogalactonate aldolase (DDPGALA), EC 4.1.2.21, 4.1.2.55
   2-Dehydro-3-deoxy-D-galactonate 6-phosphate <-> Glyceraldehyde 3-phosphate + Pyruvate  (cytosol)
   Genes: E2348C_RS21460
   Rhea 24464, 24466; KEGG R01064; MetaNetX MNXR97220

36. Tagatose-bisphosphate aldolase (TGBPA), EC 4.1.2.40
   D-Tagatose 1,6-biphosphate <-> Dihydroxyacetone phosphate + Glyceraldehyde 3-phosphate  (cytosol)
   Genes: (E2348C_RS18335 and E2348C_RS18370) or (E2348C_RS11995 and E2348C_RS12000)
   Rhea 22949, 22950; KEGG R01069; MetaNetX MNXR104798

37. Glycerol-3-phosphate dehydrogenase (NADP) (G3PD2), EC 1.1.1.94
   Glycerol 3-phosphate + NADP+ <-> Dihydroxyacetone phosphate + H+ + NADPH  (cytosol)
   Genes: E2348C_RS20695
   Rhea 11096, 11099; KEGG R00844; MetaNetX MNXR99877

38. L-fuculose 1-phosphate aldolase (FCLPA), EC 4.1.2.17
   L-Fuculose 1-phosphate <-> Dihydroxyacetone phosphate + L-Lactaldehyde  (cytosol)
   Genes: E2348C_RS16120 or E2348C_RS16450
   Rhea 12934, 12936; KEGG R02262; MetaNetX MNXR99470

39. Rhamnulose-1-phosphate aldolase (RMPA), EC 4.1.2.19
   L-Rhamnulose 1-phosphate <-> Dihydroxyacetone phosphate + L-Lactaldehyde  (cytosol)
   Genes: E2348C_RS22600
   Rhea 19689, 19691; KEGG R02263; MetaNetX MNXR104043

40. Lactaldehyde dehydrogenase (LCADi), EC 1.2.1.22
   H2O + L-Lactaldehyde + NAD+ -> 2 H+ + L-Lactate + NADH  (cytosol)
   Genes: E2348C_RS08285
   Rhea 14279, 14277; KEGG R01446; MetaNetX MNXR101018

41. Lacaldehyde reductase (S-propane-1,2-diol forming) (LCARS), EC 1.1.1.77
   H+ + L-Lactaldehyde + NADH <-> (S)-Propane-1,2-diol + NAD+  (cytosol)
   Genes: E2348C_RS16445
   Rhea 15936, 15935; KEGG R02258; MetaNetX MNXR95714

42. Propanediol dehydratase (PPDD), EC 4.2.1.28
   (S)-Propane-1,2-diol -> H2O + Propanal  (cytosol)
   Genes: pduD and pduC and pduE
   MetaNetX MNXR103104

43. Aldehyde dehydrogenase (propanal, NADP) (ALDD3y)
   H2O + NADP+ + Propanal -> 2 H+ + NADPH + Propionate (n-C3:0)  (cytosol)
   Genes: E2348C_RS20595
   MetaNetX MNXR95754

44. Acetate-CoA ligase (ADP-forming) (ACCOAL), EC 6.2.1.13
   ATP + CoA + Propionate (n-C3:0) -> ADP + Phosphate + Propanoyl-CoA  (cytosol)
   Genes: E2348C_RS23640
   MetaNetX MNXR95221

45. 2-methylcitrate synthase (MCITS), EC 2.3.3.5
   H2O + Oxaloacetate + Propanoyl-CoA -> 2-Methylcitrate + CoA + H+  (cytosol)
   Genes: E2348C_RS01540
   Rhea 23781, 23780; KEGG R00931; MetaNetX MNXR101417

46. 2-methylcitrate dehydratase (MCITD), EC 4.2.1.79
   2-Methylcitrate -> Cis-2-Methylaconitate + H2O  (cytosol)
   Genes: E2348C_RS01545
   Rhea 17725, 17728; KEGG R04424; MetaNetX MNXR101413

47. 2-methylisocitrate dehydratase (MICITDr), EC 4.2.1.99
   Cis-2-Methylaconitate + H2O <-> Methylisocitrate  (cytosol)
   Genes: E2348C_RS00625
   Rhea 17943, 17944; KEGG R04425; MetaNetX MNXR101580

48. Methylisocitrate lyase (MCITL2), EC 4.1.3.30
   Methylisocitrate <-> Pyruvate + Succinate  (cytosol)
   Genes: E2348C_RS01535
   Rhea 16812, 16811; KEGG R00409; MetaNetX MNXR101415

49. Propanoyl-CoA: succinate CoA-transferase (PPCSCT), EC 2.8.3.1
   Propanoyl-CoA + Succinate -> Propionate (n-C3:0) + Succinyl-CoA  (cytosol)
   Genes: scpC
   MetaNetX MNXR103103

50. Propionate kinase (PPAKr), EC 2.7.2.15
   ADP + Propanoyl phosphate <-> ATP + Propionate (n-C3:0)  (cytosol)
   Genes: E2348C_RS18275
   MetaNetX MNXR95897

51. Methylmalonyl-CoA mutase (MMM)
   Succinyl-CoA -> (S)-Methylmalonyl-CoA  (cytosol)
   Genes: scpC
   MetaNetX MNXR101660

52. Methylmalonyl-CoA mutase (MMM2), EC 5.4.99.2
   Succinyl-CoA -> (R)-Methylmalonyl-CoA  (cytosol)
   Genes: scpC
   Rhea 22891, 22888; KEGG R00833; MetaNetX MNXR101661

53. Phosphate acetyltransferase (PTA2), EC 2.3.1.8, 2.3.1.222
   Phosphate + Propanoyl-CoA -> CoA + Propanoyl phosphate  (cytosol)
   Genes: E2348C_RS13060
   Rhea 28046, 28049; KEGG R00921; MetaNetX MNXR102416

54. S-Propane-1,2-diol facilitated transport (12PPDt)
   (S)-Propane-1,2-diol [extracellular space] <-> (S)-Propane-1,2-diol [cytosol]
   Genes: E2348C_RS11430
   MetaNetX MNXR94684

55. N-acetylmuramate 6-phosphate hydrolase (ACM6PH), EC 4.2.1.126
   N-acetylmuramate 6-phosphate + H2O -> N-Acetyl-D-glucosamine 6-phosphate + D-Lactate  (cytosol)
   Genes: E2348C_RS14030
   Rhea 26411, 26410; KEGG R08555; MetaNetX MNXR95273

56. Arabinose-5-phosphate isomerase (A5PISO), EC 5.3.1.13
   D-Ribulose 5-phosphate <-> D-Arabinose 5-phosphate  (cytosol)
   Genes: E2348C_RS18650 or E2348C_RS15905
   Rhea 23105, 23107; KEGG R01530; MetaNetX MNXR95132

57. Aldehyde dehydrogenase (butanal, NAD) (ALDD4)
   Butanal + H2O + NAD+ -> Butyrate (n-C4:0) + 2 H+ + NADH  (cytosol)
   MetaNetX MNXR95755

58. Acetyl-CoA:butyrate-CoA transferase (BUTCT), EC 2.8.3.8
   Acetyl-CoA + Butyrate (n-C4:0) -> Acetate + Butanoyl-CoA  (cytosol)
   Genes: E2348C_RS12690 and E2348C_RS12695
   MetaNetX MNXR96217

59. Adenosine hydrolase (ADNUC), EC 3.2.2.8, 3.2.2.7, 3.2.2.1
   Adenosine + H2O -> Adenine + D-Ribose  (cytosol)
   Genes: E2348C_RS00150
   Rhea 18672, 18671; KEGG R01245; MetaNetX MNXR95459

60. Ribokinase (RBK), EC 2.7.1.15
   ATP + D-Ribose -> ADP + H+ + Alpha-D-Ribose 5-phosphate  (cytosol)
   Genes: E2348C_RS21765
   MetaNetX MNXR103431

61. Phosphopentomutase (PPM), EC 5.4.2.7, 5.4.2.2
   Alpha-D-Ribose 1-phosphate <-> Alpha-D-Ribose 5-phosphate  (cytosol)
   Genes: E2348C_RS19455 or E2348C_RS25235
   MetaNetX MNXR103115

62. Ribose 5-phosphate phosphatase (R5PP)
   H2O + Alpha-D-Ribose 5-phosphate -> Phosphate + D-Ribose  (cytosol)
   Genes: E2348C_RS04145
   MetaNetX MNXR103410

63. Alcohol dehydrogenase (glycerol) (ALCD19), EC 1.1.1.72, 1.1.1.21
   D-Glyceraldehyde + H+ + NADH <-> Glycerol + NAD+  (cytosol)
   Genes: E2348C_RS01595
   Rhea 30029, 30027; KEGG R01036; MetaNetX MNXR95709

64. Glycerol dehydrogenase (GLYCDx), EC 1.1.1.6
   Glycerol + NAD+ -> Dihydroxyacetone + H+ + NADH  (cytosol)
   Genes: gldA
   Rhea 13770, 13772; KEGG R01034; MetaNetX MNXR100326

65. Dihydroxyacetone phosphotransferase (DHAPT), EC 2.7.1.121
   Dihydroxyacetone + Phosphoenolpyruvate -> Dihydroxyacetone phosphate + Pyruvate  (cytosol)
   Genes: E2348C_RS07045 and E2348C_RS07040 and E2348C_RS07035 and E2348C_RS13965 and E2348C_RS13970
   Rhea 18383, 18382; KEGG R01012; MetaNetX MNXR97364

66. Glycerol kinase (GLYK), EC 2.7.1.30
   ATP + Glycerol -> ADP + Glycerol 3-phosphate + H+  (cytosol)
   Genes: E2348C_RS22725
   Rhea 21644, 21645; KEGG R00847; MetaNetX MNXR100348

67. Glycerol-3-phosphatase (G3PT), EC 3.1.3.2, 3.1.3.21
   Glycerol 3-phosphate + H2O -> Glycerol + Phosphate  (cytosol)
   Genes: E2348C_RS04145
   KEGG R00841; MetaNetX MNXR99894

68. Allose kinase (ALLK), EC 2.7.1.55
   D-Allose + ATP -> ADP + D-Allose 6-phosphate + H+  (cytosol)
   Genes: E2348C_RS23750
   KEGG R03576; MetaNetX MNXR95765

69. Allose 6-phosphate isomerase (ALLPI), EC 5.3.1.6
   D-Allose 6-phosphate <-> Allulose 6-phosphate  (cytosol)
   Genes: E2348C_RS23780
   Rhea 28430, 28433; KEGG R09030; MetaNetX MNXR95766

70. Allantoate amidohydrolase (ALLTAMH), EC 3.5.3.9
   Allantoate + 2 H2O + 2 H+ -> CO2 + 2 Ammonium + (-)-Ureidoglycolate  (cytosol)
   Genes: E2348C_RS02355
   Rhea 32279, 32281; MetaNetX MNXR95768

71. Ureidoglycolate dehydrogenase (URDGLYCD), EC 1.1.1.154, 1.1.1.350
   NAD+ + (-)-Ureidoglycolate -> H+ + NADH + Oxalureate  (cytosol)
   Genes: E2348C_RS02360
   Rhea 15330, 15331; KEGG R02935; MetaNetX MNXR105152

72. Altronate hydrolase (ALTRH), EC 4.2.1.7
   D-Altronate -> 2-Dehydro-3-deoxy-D-gluconate + H2O  (cytosol)
   Genes: E2348C_RS18165
   Rhea 15959, 15960; KEGG R01540; MetaNetX MNXR138045

73. 2-dehydro-3-deoxygluconokinase (DDGLK), EC 2.7.1.45, 2.7.1.178
   2-Dehydro-3-deoxy-D-gluconate + ATP -> 2-Dehydro-3-deoxy-D-gluconate 6-phosphate + ADP + H+  (cytosol)
   Genes: E2348C_RS20225
   Rhea 14799, 14797; KEGG R01541; MetaNetX MNXR138209

74. L-ascorbate 6-phosphate lactonase (ASCBPL), EC 3.1.1.-
   L-ascorbate-6-phosphate + H2O -> 3-keto-L-gulonate-6-phosphate + H+  (cytosol)
   Genes: E2348C_RS24305
   Rhea 28803, 28804; KEGG R07677; MetaNetX MNXR138067

75. 3-keto-L-gulonate 6-phosphate decarboxylase (KG6PDC), EC 4.1.1.85
   3-keto-L-gulonate-6-phosphate + H+ -> CO2 + L-Xylulose 5-phosphate  (cytosol)
   Genes: ulaD or sgbH
   Rhea 14353, 14356; KEGG R07125; MetaNetX MNXR100935

76. L-xylulose 5-phosphate 3-epimerase (X5PL3E), EC 5.-.-.-, 5.1.3.22
   L-Xylulose 5-phosphate -> L-Ribulose 5-phosphate  (cytosol)
   Genes: E2348C_RS24330
   Rhea 18498, 18500; KEGG R03244; MetaNetX MNXR105224

77. L-ribulose-phosphate 4-epimerase (RBP4E), EC 5.1.3.4
   L-Ribulose 5-phosphate <-> D-Xylulose 5-phosphate  (cytosol)
   Genes: E2348C_RS24335 or E2348C_RS20590 or E2348C_RS00320
   Rhea 22370, 22371; KEGG R05850; MetaNetX MNXR103434

78. L-arabinose isomerase (ARAI), EC 5.3.1.4, 5.3.1.5
   L-Arabinose <-> L-Ribulose  (cytosol)
   Genes: E2348C_RS00325
   MetaNetX MNXR95922

79. L-ribulokinase (L-ribulose) (RBK_L1), EC 2.7.1.16
   ATP + L-Ribulose -> ADP + H+ + L-Ribulose 5-phosphate  (cytosol)
   Genes: E2348C_RS00330
   Rhea 22075, 22072; KEGG R02439; MetaNetX MNXR103433

80. Cytidine hydrolase (CYTDH), EC 3.2.2.3, 3.2.2.8
   Cytidine + H2O -> Cytosine + D-Ribose  (cytosol)
   Genes: rihB or E2348C_RS02860 or E2348C_RS00150
   Rhea 27958, 27959; KEGG R02137; MetaNetX MNXR97040

81. 2,5-diketo-D-gluconate reductase (DKGLCNR1)
   2,5-diketo-D-gluconate + H+ + NADPH -> 2-Dehydro-L-gulonate + NADP+  (cytosol)
   Genes: E2348C_RS01095 or E2348C_RS17715
   MetaNetX MNXR97489

82. 2-Dehydro-L-gulonate reductase to gluconate (NADH) (2DGULRGx)
   2-Dehydro-L-gulonate + H+ + NADH -> D-Gluconate + NAD+  (cytosol)
   Genes: E2348C_RS20430
   MetaNetX MNXR94785

83. Gluconokinase (GNK), EC 2.7.1.12
   ATP + D-Gluconate -> 6-Phospho-D-gluconate + ADP + H+  (cytosol)
   Genes: gntK
   Rhea 19434, 19436; KEGG R01737; MetaNetX MNXR100390

84. 2-Dehydro-L-gulonate reductase to gluconate (NADPH) (2DGULRGy)
   2-Dehydro-L-gulonate + H+ + NADPH -> D-Gluconate + NADP+  (cytosol)
   Genes: E2348C_RS20430
   MetaNetX MNXR94786

85. 2-dehydro-L-gulonate reductase (NADH) (2DGULRx)
   2-Dehydro-L-gulonate + H+ + NADH -> L-Idonate + NAD+  (cytosol)
   Genes: E2348C_RS20430
   MetaNetX MNXR94787

86. 2-dehydro-L-gulonate reductase (NADPH) (2DGULRy)
   2-Dehydro-L-gulonate + H+ + NADPH -> L-Idonate + NADP+  (cytosol)
   Genes: E2348C_RS20430
   MetaNetX MNXR94788

87. 2,5-diketo-D-gluconate reductase (NADH) (DKGLCNR2x)
   2,5-diketo-D-gluconate + H+ + NADH -> 5-Dehydro-D-gluconate + NAD+  (cytosol)
   Genes: E2348C_RS20430
   Rhea 30103, 30105; MetaNetX MNXR97490

88. 2,5-diketo-D-gluconate reductase (NADPH) (DKGLCNR2y), EC 1.1.1.215
   2,5-diketo-D-gluconate + H+ + NADPH -> 5-Dehydro-D-gluconate + NADP+  (cytosol)
   Genes: E2348C_RS20430
   Rhea 27637, 27635; KEGG R08879; MetaNetX MNXR97491

89. 2,3-diaminopropionate amonnia lyase (DAPAL), EC 4.3.1.15
   2,3-diaminopropionate + H2O -> 2 Ammonium + Pyruvate  (cytosol)
   Genes: E2348C_RS16755
   Rhea 22085, 22087; KEGG R00195; MetaNetX MNXR97138

90. Diacetylchitobiose-6-phosphate hydrolase (DC6PH)
   Diacetylchitobiose-6-phosphate + H2O -> N-Acetyl-D-glucosamine 6-phosphate + N-Acetyl-D-glucosamine  (cytosol)
   Genes: E2348C_RS09945
   MetaNetX MNXR96671

91. Dihydropteridine reductase (DHPTDNR), EC 1.5.1.34
   6,7-Dihydropteridine + 3 H+ + NADPH -> NADP+ + 5,6,7,8-tetrahydropteridine  (cytosol)
   Genes: E2348C_RS02515
   Rhea 17867, 17866; KEGG R07355; MetaNetX MNXR97443 Closed in the default model.

92. Dihydropteridine reductase (NADH) (DHPTDNRN), EC 1.5.1.34
   6,7-Dihydropteridine + 3 H+ + NADH -> NAD+ + 5,6,7,8-tetrahydropteridine  (cytosol)
   Genes: E2348C_RS02515
   Rhea 17871, 17869; KEGG R07354; MetaNetX MNXR97444 Closed in the default model.

93. 2-dehydro-3-deoxygalactonokinase (DDGALK), EC 2.7.1.58, 2.7.1.178
   2-Dehydro-3-deoxy-D-galactonate + ATP -> 2-Dehydro-3-deoxy-D-galactonate 6-phosphate + ADP + H+  (cytosol)
   Genes: E2348C_RS21465
   Rhea 16527, 16525; KEGG R03387; MetaNetX MNXR97213

94. 2,3 dioxo-L-gulonate reductase (DOGULNR), EC 1.1.1.130
   2,3-Dioxo-L-gulonate + H+ + NADH -> 3-Dehydro-L-gulonate + NAD+  (cytosol)
   Genes: E2348C_RS20545
   Rhea 21927, 21925; KEGG R02637; MetaNetX MNXR97688

95. 3-keto-L-gulonate kinase (3KGK), EC 2.7.1.53
   3-Dehydro-L-gulonate + ATP -> 3-keto-L-gulonate-6-phosphate + ADP + H+  (cytosol)
   Genes: E2348C_RS20575
   Rhea 28222, 28223; KEGG R07127; MetaNetX MNXR94909

96. D(-)-tartrate dehydratase (DTARTD), EC 4.2.1.81
   D-tartrate -> H2O + Oxaloacetate  (cytosol)
   Genes: E2348C_RS09080
   Rhea 18289, 18291; KEGG R00340; MetaNetX MNXR97802

97. L-fucose isomerase (FCI), EC 5.3.1.3
   L-Fucose <-> L-fuculose  (cytosol)
   Genes: E2348C_RS16460
   MetaNetX MNXR99468

98. L-fuculokinase (FCLK), EC 2.7.1.51
   ATP + L-fuculose -> ADP + L-Fuculose 1-phosphate + H+  (cytosol)
   Genes: E2348C_RS16465
   Rhea 12376, 12378; KEGG R03241; MetaNetX MNXR99469

99. Glycerol-2-phosphate phosphatase (G2PP), EC 3.1.3.19
   Glycerol 2-phosphate + H2O -> Glycerol + Phosphate  (cytosol)
   Genes: E2348C_RS15085
   Rhea 13106, 13108; KEGG R01043; MetaNetX MNXR99852

100. Fructose-1-phosphate kinase (FRUK), EC 2.7.1.56
   ATP + D-Fructose 1-phosphate -> ADP + D-Fructose 1,6-bisphosphate + H+  (cytosol)
   Genes: E2348C_RS12390
   Rhea 14216, 14213; MetaNetX MNXR99652

101. Glycerol 2-phosphate phosphatase (periplasmic) (G2PPpp), EC 3.1.3.19
   Glycerol 2-phosphate + H2O -> Glycerol + Phosphate  (periplasm)
   Genes: E2348C_RS23575
   Rhea 13106, 13108; KEGG R01043; MetaNetX MNXR99852

102. Glucarate dehydratase (GLCRD), EC 4.2.1.40
   D-Glucarate -> 5-Dehydro-4-deoxy-D-glucarate + H2O  (cytosol)
   Genes: E2348C_RS16385 or E2348C_RS16380
   Rhea 14574, 14576; KEGG R02752; MetaNetX MNXR100220

103. 5-dehydro-4-deoxyglucarate aldolase (GLCRAL), EC 4.1.2.20
   5-Dehydro-4-deoxy-D-glucarate -> 2-Hydroxy-3-oxopropanoate + Pyruvate  (cytosol)
   Genes: E2348C_RS18310
   Rhea 27727, 27726; KEGG R02754; MetaNetX MNXR100219

104. Hydroxypyruvate isomerase (HPYRI), EC 5.3.1.22
   Hydroxypyruvate <-> 2-Hydroxy-3-oxopropanoate  (cytosol)
   Genes: E2348C_RS02320
   Rhea 11955, 11954; KEGG R01394; MetaNetX MNXR100692

105. Tartronate semialdehyde reductase (TRSARr), EC 1.1.1.60
   2-Hydroxy-3-oxopropanoate + H+ + NADH <-> (R)-Glycerate + NAD+  (cytosol)
   Genes: E2348C_RS02325 or E2348C_RS18305
   Rhea 18846, 18845; KEGG R01745; MetaNetX MNXR100682

106. Galactitol-1-phosphate dehydrogenase (GLTPD), EC 1.1.1.251
   Galactitol 1-phosphate + NAD+ <-> H+ + NADH + D-Tagatose 6-phosphate  (cytosol)
   Genes: E2348C_RS11975
   KEGG R05571; MetaNetX MNXR100275

107. Phosphofructokinase (PFK_2), EC 2.7.1.11, 2.7.1.144, 2.7.1.56
   ATP + D-Tagatose 6-phosphate -> ADP + H+ + D-Tagatose 1,6-biphosphate  (cytosol)
   Genes: E2348C_RS22675
   Rhea 12420, 12421; KEGG R03236; MetaNetX MNXR102509

108. Galactarate dehydratase (GALCTD), EC 4.2.1.42
   D-Galactarate -> 5-Dehydro-4-deoxy-D-glucarate + H2O  (cytosol)
   Genes: E2348C_RS18325
   Rhea 16008, 16006; KEGG R05608; MetaNetX MNXR99955

109. Hydroxypyruvate reductase (NADH) (HPYRRx), EC 1.1.1.26, 1.1.1.29, 1.1.1.81
   H+ + Hydroxypyruvate + NADH -> (R)-Glycerate + NAD+  (cytosol)
   Genes: E2348C_RS05995 or E2348C_RS20430
   Rhea 17906, 17907; KEGG R01388; MetaNetX MNXR100325

110. L-galactonate oxidoreductase (GALCTLO), EC 1.1.1.
   L-Galactonate + NAD+ -> H+ + NADH + D-Tagaturonate  (cytosol)
   Genes: E2348C_RS25090
   Rhea 30184, 30186; MetaNetX MNXR99956

111. Glucuronate isomerase (D-galacturonate) (GUI2), EC 5.3.1.12
   D-Galacturonate <-> D-Tagaturonate  (cytosol)
   Genes: E2348C_RS18170
   KEGG R01983; MetaNetX MNXR100469

112. Tagaturonate reductase (TAGURr), EC 1.1.1.58
   D-Altronate + NAD+ <-> H+ + NADH + D-Tagaturonate  (cytosol)
   Genes: E2348C_RS08805
   Rhea 17816, 17814; KEGG R02555; MetaNetX MNXR104710

113. Acetyl-CoA:hexanoate-CoA transferase (HXCT), EC 2.8.3.8
   Acetyl-CoA + Hexanoate (n-C6:0) -> Acetate + Hexanoyl-CoA (n-C6:0CoA)  (cytosol)
   Genes: E2348C_RS12690 and E2348C_RS12695
   MetaNetX MNXR100751

114. Hydroxypyruvate reductase (NADPH) (HPYRRy), EC 1.1.1.79, 1.1.1.81
   H+ + Hydroxypyruvate + NADPH -> (R)-Glycerate + NADP+  (cytosol)
   Genes: E2348C_RS05995 or E2348C_RS20430
   Rhea 18660, 18659; KEGG R01392; MetaNetX MNXR100336

115. Glucuronate isomerase (D-glucuronate) (GUI1), EC 5.3.1.12
   D-Glucuronate <-> D-Fructuronate  (cytosol)
   Genes: E2348C_RS18170
   Rhea 13051, 13050; KEGG R01482; MetaNetX MNXR100468

116. Mannonate oxidoreductase (MANAO), EC 1.1.1.57
   D-Mannonate + NAD+ <-> D-Fructuronate + H+ + NADH  (cytosol)
   Genes: E2348C_RS24925
   Rhea 15729, 15732; KEGG R02454; MetaNetX MNXR101389

117. Aldose-1-epimerase (GALM2pp), EC 5.1.3.3
   Beta D-Galactose -> D-Galactose  (periplasm)
   Genes: E2348C_RS03400
   Rhea 28677, 28675; MetaNetX MNXR99987

118. A-galactosidase (melibiose) (GALS3), EC 3.2.1.22
   H2O + Melibiose -> D-Galactose + D-Glucose  (cytosol)
   Genes: E2348C_RS23930
   MetaNetX MNXR138470

119. Galactokinase (GALKr), EC 2.7.1.6
   ATP + D-Galactose <-> ADP + Alpha-D-Galactose 1-phosphate + H+  (cytosol)
   Genes: E2348C_RS11710 or E2348C_RS03405
   Rhea 13556, 13554; KEGG R01092; MetaNetX MNXR99985

120. B-galactosidase (LACZpp), EC 3.2.1.23, 3.2.1.108
   H2O + Lactose -> D-Galactose + D-Glucose  (periplasm)
   Genes: E2348C_RS12195
   Rhea 10077, 10078; KEGG R06114, R01100; MetaNetX MNXR101000

121. B-galactosidase (LACZ), EC 3.2.1.23, 3.2.1.108
   H2O + Lactose -> D-Galactose + D-Glucose  (cytosol)
   Genes: lacZ
   Rhea 10077, 10078; KEGG R06114, R01100; MetaNetX MNXR101000

122. Malate decarboxylating oxidoreductase (decarboxylating) (MALDDH), EC 1.1.1.83
   D-Malate + NAD+ -> CO2 + NADH + Pyruvate  (cytosol)
   Genes: dmlA
   Rhea 18366, 18365; KEGG R00215; MetaNetX MNXR101339

123. D-mannonate hydrolyase (MNNH), EC 4.2.1.8
   D-Mannonate -> 2-Dehydro-3-deoxy-D-gluconate + H2O  (cytosol)
   Genes: E2348C_RS24920
   Rhea 20098, 20097; KEGG R05606; MetaNetX MNXR138624

124. Lyxose isomerase (LYXI), EC 5.3.1.-
   L-Lyxose -> L-Xylulose  (cytosol)
   Genes: E2348C_RS22605
   KEGG R01906; MetaNetX MNXR138561

125. L-xylulokinase (XYLK2), EC 2.7.1.53
   ATP + L-Xylulose -> ADP + H+ + L-Xylulose 5-phosphate  (cytosol)
   Genes: E2348C_RS00330 or E2348C_RS20575
   Rhea 18871, 18872; KEGG R01901; MetaNetX MNXR138925

126. 2-Oxobutanoate formate lyase (OBTFL), EC 2.3.1.54
   2-Oxobutanoate + CoA -> Formate + Propanoyl-CoA  (cytosol)
   Genes: ((E2348C_RS04760 and E2348C_RS18270) and E2348C_RS15300) or (E2348C_RS04760 and E2348C_RS18270)
   Rhea 28055, 28056; KEGG R06987; MetaNetX MNXR102135

127. Formyl-CoA Transferase (FORCT), EC 2.8.3.16
   Formyl-CoA(4-) + Oxalate <-> Formate + Oxalyl-CoA  (cytosol)
   Genes: E2348C_RS13750
   Rhea 16546, 16545; KEGG R07290; MetaNetX MNXR99616

128. Oxalyl-CoA decarboxylase (OXCDC), EC 4.1.1.8
   H+ + Oxalyl-CoA -> CO2 + Formyl-CoA(4-)  (cytosol)
   Genes: E2348C_RS13745
   Rhea 19335, 19336; KEGG R01908; MetaNetX MNXR102239

129. Phosphoglycolate phosphatase (PGLYCP), EC 3.1.3.18
   2-Phosphoglycolate + H2O -> Glycolate + Phosphate  (cytosol)
   Genes: E2348C_RS19480
   Rhea 14369, 14371; KEGG R01334; MetaNetX MNXR102543

130. Glycolate oxidase (GLYCTO2)
   Glycolate + Ubiquinone-8 -> Glyoxylate + Ubiquinol-8  (cytosol)
   Genes: E2348C_RS17495 and E2348C_RS17485 and E2348C_RS17490
   MetaNetX MNXR100339

131. Glycolate oxidase (GLYCTO3)
   Glycolate + Menaquinone 8 -> Glyoxylate + Menaquinol 8  (cytosol)
   Genes: E2348C_RS17495 and E2348C_RS17485 and E2348C_RS17490
   MetaNetX MNXR100340

132. Glycolate oxidase (GLYCTO4)
   2-Demethylmenaquinone 8 + Glycolate -> 2-Demethylmenaquinol 8 + Glyoxylate  (cytosol)
   Genes: E2348C_RS17495 and E2348C_RS17485 and E2348C_RS17490
   MetaNetX MNXR100341

133. Phytase (periplasm) (PHYTSpp)
   6 H2O + Myo-Inositol hexakisphosphate -> Myo-Inositol + 6 Phosphate  (periplasm)
   Genes: E2348C_RS05135
   MetaNetX MNXR102659

134. Phosphomannomutase (PMANM), EC 5.4.2.8
   D-Mannose 1-phosphate <-> D-Mannose 6-phosphate  (cytosol)
   Genes: E2348C_RS11725
   Rhea 11141, 11143; KEGG R01818; MetaNetX MNXR101729

135. Mannose 6-phosphate phosphatase (MN6PP)
   H2O + D-Mannose 6-phosphate -> D-Mannose + Phosphate  (cytosol)
   Genes: E2348C_RS04145
   Rhea 28556, 28557; MetaNetX MNXR101671

136. Hexokinase (D-mannose:ATP) (HEX4), EC 2.7.1.1, 2.7.1.7
   ATP + D-Mannose -> ADP + H+ + D-Mannose 6-phosphate  (cytosol)
   Rhea 11028, 11030; KEGG R01326; MetaNetX MNXR95795

137. Phosphopentomutase 2 (deoxyribose) (PPM2), EC 5.4.2.7
   2-Deoxy-D-ribose 1-phosphate <-> 2-Deoxy-D-ribose 5-phosphate  (cytosol)
   Genes: E2348C_RS25235
   Rhea 25208, 27660; KEGG R02749; MetaNetX MNXR103116

138. Deoxyribose-phosphate aldolase (DRPA), EC 4.1.2.4
   2-Deoxy-D-ribose 5-phosphate -> Acetaldehyde + Glyceraldehyde 3-phosphate  (cytosol)
   Genes: E2348C_RS25225
   Rhea 12823, 12822; KEGG R01066; MetaNetX MNXR97787

139. Aldehyde dehydrogenase (acetaldehyde, NADP) (ALDD2y), EC 1.2.1.4, 1.2.1.-, 1.2.1.5
   Acetaldehyde + H2O + NADP+ -> Acetate + 2 H+ + NADPH  (cytosol)
   Genes: E2348C_RS20595
   Rhea 25298, 25300; KEGG R00711; MetaNetX MNXR95750

140. L-rhamnose isomerase (RMI), EC 5.3.1.14
   L-Rhamnose <-> L-Rhamnulose  (cytosol)
   Genes: E2348C_RS22605
   Rhea 23161, 23163; KEGG R02437; MetaNetX MNXR104038

141. Rhamnulokinase (RMK), EC 2.7.1.5
   ATP + L-Rhamnulose -> ADP + H+ + L-Rhamnulose 1-phosphate  (cytosol)
   Genes: E2348C_RS22610
   Rhea 20119, 20117; KEGG R03014; MetaNetX MNXR104039

142. Ribose 1-phosphokinase (R1PK)
   ATP + Alpha-D-Ribose 1-phosphate -> ADP + H+ + D-Ribose 1,5-bisphosphate  (cytosol)
   Rhea 29776, 29775; MetaNetX MNXR103408

143. Ribose-1,5-bisphosphokinase (R15BPK), EC 2.7.4.23
   ATP + D-Ribose 1,5-bisphosphate -> ADP + 5-Phospho-alpha-D-ribose 1-diphosphate  (cytosol)
   Genes: E2348C_RS23800
   Rhea 20110, 20111; KEGG R06836; MetaNetX MNXR103407

144. Ribose 5-phosphate phosphatase (R5PPpp)
   H2O + Alpha-D-Ribose 5-phosphate -> Phosphate + D-Ribose  (periplasm)
   Genes: E2348C_RS23575
   MetaNetX MNXR103410

145. Taurine dioxygenase (TAUDO), EC 1.14.11.17
   2-Oxoglutarate + O2 + Taurine -> Aminoacetaldehyde + CO2 + H+ + Sulfite + Succinate  (cytosol)
   Genes: E2348C_RS01620
   Rhea 15909, 15910; KEGG R05320; MetaNetX MNXR104730

146. L(+)-tartrate dehydratase (TARTD), EC 4.2.1.32
   L-tartrate -> H2O + Oxaloacetate  (cytosol)
   Genes: E2348C_RS18005 and E2348C_RS18010
   Rhea 15413, 15416; KEGG R00339; MetaNetX MNXR104718

147. Uridine hydrolase (URIH), EC 3.2.2.3
   H2O + Uridine -> D-Ribose + Uracil  (cytosol)
   Genes: rihB or E2348C_RS02860 or E2348C_RS00150
   Rhea 15580, 15578; KEGG R01080; MetaNetX MNXR105161

148. UDPgalactose pyrophosphohydrolase (UDPGALPpp), EC 3.6.1.45
   H2O + UDPgalactose -> Alpha-D-Galactose 1-phosphate + 2 H+ + UMP  (periplasm)
   Genes: ushA
   MetaNetX MNXR105060

149. D-galactose 1-phosphatase (GAL1PPpp), EC 3.1.3.94
   Alpha-D-Galactose 1-phosphate + H2O -> D-Galactose + Phosphate  (periplasm)
   Genes: E2348C_RS05570
   Rhea 29316, 29317; KEGG R10622; MetaNetX MNXR99922

150. UDP-N-acetyl-D-galactosamine pyrophosphohydrolase (periplasm) (UACGALPpp), EC 3.6.1.45
   H2O + UDP-N-acetyl-D-galactosamine -> N-Acetyl-D-galactosamine 1-phosphate + 2 H+ + UMP  (periplasm)
   Genes: ushA
   MetaNetX MNXR105017

151. N-acetyl-D-galactosamine 1-phosphatase (periplasm) (ACGAL1PPpp), EC 3.1.3.10
   N-Acetyl-D-galactosamine 1-phosphate + H2O -> N-Acetyl-D-galactosamine + Phosphate  (periplasm)
   MetaNetX MNXR95233

152. UDP-N-acetyl-D-glucosamine pyrophosphohydrolase (periplasm) (UACGAMPpp), EC 3.6.1.45
   H2O + UDP-N-acetyl-D-glucosamine -> N-Acetyl-D-glucosamine 1-phosphate + 2 H+ + UMP  (periplasm)
   Genes: ushA
   MetaNetX MNXR105020

153. N-acetyl-D-glucosamine 1-phosphatase (periplasm) (ACGAM1PPpp), EC 3.1.3.10
   N-Acetyl-D-glucosamine 1-phosphate + H2O -> N-Acetyl-D-glucosamine + Phosphate  (periplasm)
   MetaNetX MNXR95245

154. UDP-D-glucuronate pyrophosphohydrolase (periplasm) (UGLCURPpp)
   H2O + UDP-D-glucuronate -> D-Glucuronate 1-phosphate + 2 H+ + UMP  (periplasm)
   Genes: ushA
   Rhea 29562, 29559; MetaNetX MNXR105055

155. Glucuronate 1-phosphate phosphatase (periplasm) (GUR1PPpp)
   D-Glucuronate 1-phosphate + H2O -> D-Glucuronate + Phosphate  (periplasm)
   MetaNetX MNXR100480

156. UDPglucose pyrophosphohydrolase (UDPGPpp), EC 3.6.1.8, 3.6.1.45, 3.6.1.9
   H2O + UDPglucose -> D-Glucose 1-phosphate + 2 H+ + UMP  (periplasm)
   Genes: ushA
   Rhea 29558, 29557; KEGG R00287; MetaNetX MNXR143430

157. Alpha,alpha-trehalase (periplasm) (TREHpp), EC 3.2.1.28
   H2O + Trehalose -> 2 D-Glucose  (periplasm)
   Genes: E2348C_RS07030
   Rhea 20868, 20869; KEGG R00010, R06103; MetaNetX MNXR95163

158. Chitobiose-6-phosphate hydrolase (CHITPH)
   Chitobiose-6-phosphate + H2O -> N-Acetyl-D-glucosamine 6-phosphate + N-Acetyl-D-glucosamine  (cytosol)
   Genes: E2348C_RS09945
   MetaNetX MNXR96671 Closed in the default model.

159. Xylose isomerase (XYLI1), EC 5.3.1.5
   D-Xylose <-> D-Xylulose  (cytosol)
   Genes: E2348C_RS20490
   Rhea 22818, 22816; KEGG R01432; MetaNetX MNXR105253

160. Xylulokinase (XYLK), EC 2.7.1.17
   ATP + D-Xylulose -> ADP + H+ + D-Xylulose 5-phosphate  (cytosol)
   Genes: E2348C_RS00330 or E2348C_RS20485
   Rhea 10966, 10965; KEGG R01639; MetaNetX MNXR105255

161. D Tagatose 1 phosphate kinase (TAG1PK)
   ATP + D-Tagatose-1-phosphate -> ADP + H+ + D-Tagatose 1,6-biphosphate  (cytosol)
   Genes: E2348C_RS09895
   MetaNetX MNXR104664

162. L-fucose isomerase (ARABDI), EC 5.3.1.3
   D Arabinose <-> D-Ribulose  (cytosol)
   Genes: E2348C_RS16460
   Rhea 13849, 13852; KEGG R01577; MetaNetX MNXR95909

163. Galactosamine-6-phosphate isomerase (ACGAL6PI)
   N Acetyl D galactosamine 6 phosphate -> D-Tagatose 6-phosphate  (cytosol)
   Genes: E2348C_RS18390
   MetaNetX MNXR95235

164. Sucrose hydrolyzing enzyme (SUCR), EC 3.2.1.26, 3.2.1.10, 2.4.1.9, 2.4.1.10, 3.2.1.48, 3.2.1.20, 2.4.1.4
   H2O + Sucrose -> D-Fructose + D-Glucose  (cytosol)
   Genes: E2348C_RS13695
   KEGG R06087, R00801; MetaNetX MNXR104638